Organoselenium Compounds
Homo sapiens, Comparative Toxicogenomics Database, MeSH D016566

Organoselenium Compounds results in increased cleavage of protein:
- CASP3, PARP1 (PMID 24905917)

Organoselenium Compounds results in decreased activity of protein:
- PTGS2 (PMID 20883674)

Interactions in context:
- [Organoselenium Compounds binds to Copper] which results in increased expression of ABCC2 mRNA (PMID 25167922)
- [Organoselenium Compounds binds to Copper] which results in decreased expression of AKT1 protein (PMID 25167922)
- Organoselenium Compounds binds to and results in decreased activity of CYP1A1 protein (PMID 21732699)
- Organoselenium Compounds binds to and results in decreased activity of CYP1A2 protein (PMID 21732699)
- Organoselenium Compounds binds to and results in decreased activity of CYP1B1 protein (PMID 21732699)
- Organoselenium Compounds binds to and results in decreased activity of CYP2A13 protein (PMID 21732699)
- Organoselenium Compounds binds to and results in decreased activity of CYP2A6 protein (PMID 21732699)
- [Organoselenium Compounds binds to Copper] which results in increased expression of DNAJA1 mRNA (PMID 25167922)
- [Organoselenium Compounds binds to Copper] which results in increased expression of DNAJA4 mRNA (PMID 25167922)
- [Organoselenium Compounds binds to Copper] which results in increased expression of DNAJB1 mRNA (PMID 25167922)
- [Organoselenium Compounds binds to Copper] which results in increased expression of DNAJB4 mRNA (PMID 25167922)
- [Organoselenium Compounds binds to Copper] which results in increased expression of DNAJB6 mRNA (PMID 25167922)
- [Organoselenium Compounds binds to Copper] which results in increased expression of DNAJB9 mRNA (PMID 25167922)
- [Organoselenium Compounds binds to Copper] which results in increased expression of EGLN3 mRNA (PMID 25167922)
- [Organoselenium Compounds binds to Copper] which results in increased expression of FOS mRNA (PMID 25167922)
- [Organoselenium Compounds binds to Copper] which results in increased expression of FOSL1 mRNA (PMID 25167922)
- [Organoselenium Compounds binds to Copper] which results in increased expression of GCLM mRNA (PMID 25167922)
- [Organoselenium Compounds binds to Copper] which results in increased expression of HERPUD1 mRNA (PMID 25167922)
- [Organoselenium Compounds binds to Copper] which results in increased expression of HMOX1 mRNA (PMID 25167922)
- [Organoselenium Compounds binds to Copper] which results in decreased expression of HSP90AA1 protein (PMID 25167922)
- [Organoselenium Compounds binds to Copper] which results in increased expression of HSP90AA1 mRNA (PMID 25167922)
- [Organoselenium Compounds binds to Copper] which results in increased expression of HSPA1A mRNA (PMID 25167922)
- [Organoselenium Compounds binds to Copper] which results in increased expression of HSPA1B mRNA (PMID 25167922)
- [Organoselenium Compounds binds to Copper] which results in increased expression of HSPA1L mRNA (PMID 25167922)
- [Organoselenium Compounds binds to Copper] which results in increased expression of HSPA6 mRNA (PMID 25167922)
- [Organoselenium Compounds binds to Copper] which results in increased expression of HSPB8 mRNA (PMID 25167922)
- [Organoselenium Compounds binds to Copper] which results in increased expression of HSPH1 mRNA (PMID 25167922)
- [Organoselenium Compounds binds to Copper] which results in increased expression of JUN mRNA (PMID 25167922)
- [Organoselenium Compounds binds to Copper] which results in increased expression of JUNB mRNA (PMID 25167922)
- [Organoselenium Compounds binds to Copper] which results in increased expression of MAFF mRNA (PMID 25167922)
- [Organoselenium Compounds binds to Copper] which results in increased expression of MAFG mRNA (PMID 25167922)
- [Organoselenium Compounds binds to Copper] which results in decreased expression of MAP2K6 mRNA (PMID 25167922)
- [Organoselenium Compounds binds to Copper] which results in increased expression of MAPK15 mRNA (PMID 25167922)
- [Organoselenium Compounds binds to Copper] which results in increased expression of MMP1 mRNA (PMID 25167922)
- [Organoselenium Compounds binds to Copper] which results in increased expression of MMP10 mRNA (PMID 25167922)
- [Organoselenium Compounds binds to Copper] which results in increased expression of MMP25 mRNA (PMID 25167922)
- [Organoselenium Compounds binds to Copper] which results in increased expression of MT1B mRNA (PMID 25167922)
- [Organoselenium Compounds binds to Copper] which results in increased expression of MT1E mRNA (PMID 25167922)
- [Organoselenium Compounds binds to Copper] which results in increased expression of MT1F mRNA (PMID 25167922)
- [Organoselenium Compounds binds to Copper] which results in increased expression of MT1G mRNA (PMID 25167922)
- [Organoselenium Compounds binds to Copper] which results in increased expression of MT1H mRNA (PMID 25167922)
- [Organoselenium Compounds binds to Copper] which results in increased expression of MT1M mRNA (PMID 25167922)
- [Organoselenium Compounds binds to Copper] which results in increased expression of MT1X mRNA (PMID 25167922)
- [Organoselenium Compounds binds to Copper] which results in increased expression of MT2A mRNA (PMID 25167922)
- [Organoselenium Compounds binds to Copper] which results in increased expression of PGF mRNA (PMID 25167922)
- [Organoselenium Compounds binds to Copper] which results in increased expression of PIK3R5 mRNA (PMID 25167922)
- [Organoselenium Compounds binds to Copper] which results in decreased expression of PIM1 protein (PMID 25167922)
- [Organoselenium Compounds binds to Copper] which results in increased expression of PIM1 mRNA (PMID 25167922)
- [Organoselenium Compounds binds to Copper] which results in increased expression of PPP1R15A mRNA (PMID 25167922)
- [Organoselenium Compounds binds to Copper] which results in increased expression of SGK1 mRNA (PMID 25167922)
- [Organoselenium Compounds binds to Copper] which results in increased expression of SLC2A1 mRNA (PMID 25167922)
- [Organoselenium Compounds binds to Copper] which results in increased expression of SLC2A3 mRNA (PMID 25167922)
- [Organoselenium Compounds binds to Copper] which results in increased expression of SQSTM1 mRNA (PMID 25167922)
- [Organoselenium Compounds binds to Copper] which results in increased expression of TRIB3 mRNA (PMID 25167922)
- [Organoselenium Compounds binds to Copper] which results in increased expression of TXNRD1 mRNA (PMID 25167922)
- [Organoselenium Compounds binds to Copper] which results in increased expression of VEGFA mRNA (PMID 25167922)
- [Organoselenium Compounds binds to Copper] which results in decreased expression of VEGFC mRNA (PMID 25167922)

Effects on cell and tissue processes:
- Acetylcysteine inhibits the reaction [Organoselenium Compounds results in increased cell death], in HeLa Cells (PMID 24905917)
- benzyloxycarbonyl-valyl-alanyl-aspartic acid analog inhibits the reaction [Organoselenium Compounds results in increased cell death], in HeLa Cells (PMID 24905917)
- Organoselenium Compounds results in increased cell death, in HeLa Cells (PMID 24905917)
- Organoselenium Compounds results in increased cell death, in Lung, Cell Line, Tumor (PMID 24905917)
- Organoselenium Compounds results in increased cell death, in Brain, Cell Line, Tumor (PMID 24905917)
- Organoselenium Compounds results in increased cell death, in MCF-7 Cells (PMID 24905917)
- Organoselenium Compounds results in increased cell death, in Bone and Bones, Cell Line, Tumor (PMID 24905917)
- [Organoselenium Compounds binds to Copper] which results in decreased cell population proliferation, in Bone and Bones, Cell Line, Tumor (PMID 25167922)
- [Organoselenium Compounds binds to Copper] which results in decreased cell population proliferation, in Brain, Cell Line, Tumor (PMID 25167922)
- [Organoselenium Compounds binds to Copper] which results in decreased cell population proliferation, in Lung, Cell Line, Tumor (PMID 25167922)
- Organoselenium Compounds results in decreased cell population proliferation, in HeLa Cells (PMID 24905917)
- Acetylcysteine inhibits the reaction [[Organoselenium Compounds binds to Copper] which results in increased detection of oxidative stress], in Bone and Bones, Cell Line, Tumor (PMID 25167922)
- Acetylcysteine inhibits the reaction [[Organoselenium Compounds binds to Copper] which results in increased detection of oxidative stress], in HeLa Cells (PMID 25167922)
- Acetylcysteine inhibits the reaction [Organoselenium Compounds results in increased detection of oxidative stress], in HeLa Cells (PMID 24905917)
- [Organoselenium Compounds binds to Copper] which results in increased detection of oxidative stress, in Bone and Bones, Cell Line, Tumor (PMID 25167922)
- [Organoselenium Compounds binds to Copper] which results in increased detection of oxidative stress, in HeLa Cells (PMID 25167922)
- Organoselenium Compounds results in increased detection of oxidative stress, in HeLa Cells (PMID 24905917)
- Organoselenium Compounds results in decreased glutathione biosynthetic process, in HeLa Cells (PMID 24905917)
- Organoselenium Compounds results in increased negative regulation of mitotic cell cycle, in Bone and Bones, Cell Line, Tumor (PMID 25167922)
- Organoselenium Compounds results in increased negative regulation of mitotic cell cycle, in HeLa Cells (PMID 25167922)
